CellML model, repository NSR-Physiome/JSim: Mathematical Model of a Canine Atrial Action Potential, 2002

Publication: PMID 11893581, PMID 12062346

This is the original unchecked version of the model imported from the previous CellML model repository, 24-Jan-2006.
Since the publishment of the DiFrancesco-Noble model of cardiac myocyte electrophysiology in 1985 several other dynamic mathematical models of the cardiac action potential have been developed. These models include equations that describe transmembrane ion channels and pumps, as well as the intracellular calcium uptake and release activity of the sarcoplasmic reticulum and changing intracellular ionic concentrations. Dynamic models are carefully constructed to accurately simulate the experimentally observed electrophysiological behaviour of cells.
Time-dependent changes (transients) in ionic concentrations and action potentials are often observed in experiments. In mathematical models, transients may represent artifacts of the equations or may reflect physiological processes. In their 2002 paper, James Kneller, Rafael J. Ramirez, Denis Charter, Marc Courtemanche and Stanley Nattel studied electrophysiological transients in an ionic model of the canine atrial action potential. Their aims were to determine whether dynamic models reach stability during sustained pacing, to investigate the ionic basis of action potential transients in the model, and to compare real physiological action potential transients with those generated by the model. Their model was based on the previously published Ramirez-Nattel-Courtemanche (RNC) model of the canine action potential (see Ramirez et al. Canine Atrial Action Potential Model, 2000, also in the CellML model repository). In this model, I Cl,Ca brings Cl- into the cell, but there is no equation to account for Cl- efflux. In their 2002 modified version of the RNC model, James Kneller, Rafael J. Ramirez, Denis Charter, Marc Courtemanche and Stanley Nattel include an inward, electroneutral Na+-Cl- cotransporter (I Na,Ca), and a constant Cl- efflux through a leakage pathway (I b,Cl) (see the figure below).
After comparing the results simulated by the model with experimental data, James Kneller, Rafael J. Ramirez, Denis Chartier, Marc Courtemanche and Stanley Nattel conclude that model action potential duration and ionic transients stabilise with appropriate stimulus current assignment. They also found that their model agrees qualitatively with experimental observations, but quantitative discrepancies highlight limitations of model simulations.
The complete original paper reference is cited below:
Time-dependent transients in an ionically based mathematical model of the canine atrial action potential, James Kneller, Rafael J. Ramirez, Denis Chartier, Marc Courtemanche and Stanley Nattel, 2002, American Journal of Physiology, 282, H1437-H1451. PubMed ID: 11893581

Component membrane
  values: V = -82.72 millivolt, R = 8.3143 joule per mole kelvin, T = 310 kelvin, F = 96.4867 coulomb per millimole, Cm = 100 picoF, i_stim = -2900 picoA
  d(V)/dtime = (-(i_Na + i_K1 + i_to + i_Kur_d + i_Kr + i_Ks + i_Ca + i_Cl_Ca + i_p_Ca + i_NaCa + i_NaK + i_B_Na + i_B_Ca + i_B_Cl + i_stim)) / Cm
Component fast_sodium_current
  values: g_Na = 7.8 nanoS per picoF
  i_Na = g_Na * m^3 * h * j * (V - E_Na)
  E_Na = R * T / F * ln(Na_o / Na_i)
Component fast_sodium_current_m_gate
  values: m = 0.002256
  alpha_m = 0.32 * (V + 47.13) / (1 - exp((-0.1) * (V + 47.13)))
  beta_m = 0.08 * exp(V / (-11))
  d(m)/dtime = alpha_m * (1 - m) - beta_m * m
Component fast_sodium_current_h_gate
  values: h = 0.975
  alpha_h = {0.135 * exp((V + 80) / (-6.8)) if V < -40; otherwise 0}
  beta_h = {3.56 * exp(0.079 * V) + 310000 * exp(0.35 * V) if V < -40; otherwise 1 / (0.13 * (1 + exp((V + 10.66) / (-11.1))))}
  d(h)/dtime = alpha_h * (1 - h) - beta_h * h
Component fast_sodium_current_j_gate
  values: j = 0.9843
  alpha_j = {((-127140) * exp(0.2444 * V) - 3.474e-05 * exp((-0.04391) * V)) / (1 + exp(0.311 * (V + 79.23))) * (V + 37.78) if V < -40; otherwise 0}
  beta_j = {0.1212 * exp((-0.01052) * V) / (1 + exp((-0.1378) * (V + 40.14))) if V < -40; otherwise 0.3 * exp((-2.535e-07) * V) / (1 + exp((-0.1) * (V + 32)))}
  d(j)/dtime = alpha_j * (1 - j) - beta_j * j
Component time_independent_potassium_current
  values: g_K1 = 0.15 nanoS per picoF
  i_K1 = g_K1 * (V - E_K) / (1 + exp(0.07 * (V + 80)))
  E_K = R * T / F * ln(K_o / K_i)
Component transient_outward_K_current
  values: g_to = 0.19824 nanoS per picoF
  i_to = g_to * oa^3 * oi * (V - E_K)
Component transient_outward_K_current_oa_gate
  values: oa = 0.07351
  d(oa)/dtime = (oa_infinity - oa) / tau_oa
  alpha_oa = 0.65 * (exp((V + 18) / (-8.5)) + exp((V - 16) / (-59)))^(-1)
  beta_oa = 1.2 * (2.2 + exp((V + 75) / 18))^(-1)
  tau_oa = (alpha_oa + beta_oa)^(-1)
  oa_infinity = (1 + exp((V + 0.5) / (-10.5)))^(-1 / 3)
Component transient_outward_K_current_oi_gate
  values: oi = 0.9978
  d(oi)/dtime = (oi_infinity - oi) / tau_oi
  alpha_oi = (6.2 + exp((V + 105.2) / 9.85))^(-1)
  beta_oi = (7.54 + exp((V - 8.89) / (-12.87)))^(-1)
  tau_oi = (alpha_oi + beta_oi)^(-1)
  oi_infinity = (1 + exp((V + 43.377) / 6.45))^(-1)
Component ultrarapid_delayed_rectifier_K_current
  i_Kur_d = g_Kur_d * ua^3 * ui * (V - E_K)
  g_Kur_d = 0.00855 + 0.0779 / (1 + exp((V + 11) / (-16)))
Component ultrarapid_delayed_rectifier_K_current_ua_gate
  values: ua = 0.06039
  d(ua)/dtime = (ua_infinity - ua) / tau_ua
  alpha_ua = 1.47 * (exp((V + 33.2) / (-30.63)) + exp((V - 27.6) / (-30.65)))^(-1)
  beta_ua = 0.42 * (exp((V + 26.64) / 2.49) + exp((V + 44.41) / 20.36))^(-1)
  tau_ua = (alpha_ua + beta_ua)^(-1)
  ua_infinity = (1 + exp((V + 2.81) / (-9.49)))^(-1 / 3)
Component ultrarapid_delayed_rectifier_K_current_ui_gate
  values: ui = 0.9987
  d(ui)/dtime = (ui_infinity - ui) / tau_ui
  alpha_ui = (21 + exp((V - 185) / (-28)))^(-1)
  beta_ui = exp((V - 158) / 16)
  tau_ui = (alpha_ui + beta_ui)^(-1)
  ui_infinity = (1 + exp((V - 99.45) / 27.48))^(-1)
Component rapid_delayed_rectifier_K_current
  values: g_Kr = 0.06984 nanoS per picoF
  i_Kr = g_Kr * xr * (0.07 + 0.58 / (1 + exp((V + 15) / 22.4))) * (V - E_K)
Component rapid_delayed_rectifier_K_current_xr_gate
  values: xr = 8.647e-07
  d(xr)/dtime = (xr_infinity - xr) / tau_xr
  alpha_xr = 0.04 * (V - 248) / (1 - exp((V - 248) / (-28)))
  beta_xr = 0.028 * (V + 163) / (exp((V + 163) / 21) - 1)
  tau_xr = (alpha_xr + beta_xr)^(-1)
  xr_infinity = (1 + exp((V + 7.654) / (-5.377)))^(-1)
Component slow_delayed_rectifier_K_current
  values: g_Ks = 0.0561 nanoS per picoF
  i_Ks = g_Ks * xs^2 * (V - E_K)
Component slow_delayed_rectifier_K_current_xs_gate
  values: xs = 0.01853
  d(xs)/dtime = (xs_infinity - xs) / tau_xs
  alpha_xs = 1e-05 * (V + 28.5) / (1 - exp((V + 28.5) / (-115)))
  beta_xs = 0.00023 * (V + 28.5) / (exp((V + 28.5) / 3.3) - 1)
  tau_xs = (alpha_xs + beta_xs)^(-1)
  xs_infinity = (1 + exp((V - 13) / (-12)))^(-0.5)
Component sarcolemmal_Ca_current
  values: g_Ca = 0.24 nanoS per picoF
  i_Ca = g_Ca * d * f * f_Ca * (V - 65)
Component sarcolemmal_Ca_current_d_gate
  values: d = 5.448e-06
  d(d)/dtime = (d_infinity - d) / tau_d
  d_infinity = (1 + exp((V + 10) / (-6)))^(-1)
  tau_d = (1 - exp((V + 10) / (-6.24))) / (0.035 * (V + 10) * (1 + exp((V + 10) / 6.24)))
Component sarcolemmal_Ca_current_f_gate
  values: f = 0.9999
  d(f)/dtime = (f_infinity - f) / tau_f
  f_infinity = (1 + exp((V + 24.6) / 6.2))^(-1)
  tau_f = 400 * (1 + 4.5 * exp((-0.0007) * (V - 9)^2))^(-1)
Component sarcolemmal_Ca_current_f_Ca_gate
  values: f_Ca = 0.6535, tau_f_Ca = 2 millisecond
  d(f_Ca)/dtime = (f_Ca_infinity - f_Ca) / tau_f_Ca
  f_Ca_infinity = 0.29 + 0.8 * (1 + exp((Ca_i - 0.00012) / 6e-05))^(-1)
Component Ca_activated_Cl_current
  values: g_Cl_Ca = 0.3 nanoS per picoF
  i_Cl_Ca = g_Cl_Ca * q_Ca * (V - E_Cl)
  E_Cl = R * T / F * ln(Cl_o / Cl_i)
Component Ca_activated_Cl_current_q_Ca_gate
  values: q_Ca = 0, tau_q_Ca = 2 millisecond
  q_Ca_infinity = 1 - (1 + (Fn / 1.1e-10)^3)^(-1)
Component Na_Cl_cotransporter
  values: n = 4, delta_CT_n = 87.8251, g_CT = 0.115 nanoS per picoF
  CT_NaCl = g_CT * delta_CT_n / (E_Na - E_Cl + delta_CT_n)
Component sodium_potassium_pump
  values: Km_Na_i = 10 millimolar, Km_K_o = 1.5 millimolar, i_NaK_max = 0.6 picoA
  i_NaK = i_NaK_max * f_NaK * 1 / (1 + (Km_Na_i / Na_i)^1.5) * K_o / (K_o + Km_K_o)
  f_NaK = (1 + 0.1245 * exp((-0.1) * F * V / (R * T)) + 0.0365 * sigma * exp(-F * V / (R * T)))^(-1)
  sigma = 1 / 7 * (exp(Na_o / 67.3) - 1)
Component Na_Ca_exchanger_current
  values: I_NaCa_max = 1600 picoA, K_mNa = 87.5 millimolar, K_mCa = 1.38 millimolar, K_sat = 0.1
  i_NaCa = I_NaCa_max * (exp(0.35 * F * V / (R * T)) * Na_i^3 * Ca_o - exp((-0.65) * F * V / (R * T)) * Na_o^3 * Ca_i) / ((K_mNa^3 + Na_o^3) * (K_mCa + Ca_o) * (1 + K_sat * exp((-0.65) * V * F / (R * T))))
Component background_currents
  values: g_B_Na = 0.000674 nanoS per picoF, g_B_Ca = 0.00113 nanoS per picoF, g_B_K = 0 nanoS per picoF, g_B_Cl = 0.0018 nanoS per picoF
  i_B_Na = g_B_Na * (V - E_Na)
  i_B_Ca = g_B_Ca * (V - E_Ca)
  i_B_K = g_B_K * (V - E_K)
  i_B_Cl = g_B_Cl * (V - E_Cl)
  E_Ca = R * T / (2 * F) * ln(Ca_o / Ca_i)
Component Ca_pump_current
  values: i_p_Ca_max = 0.275 picoA
  i_p_Ca = i_p_Ca_max * Ca_i / (0.0005 + Ca_i)
Component Ca_release_current_from_JSR
  values: K_rel = 30 per millisecond, V_rel = 96.48 micrometre 3
  i_rel = K_rel * u^2 * v * w * (Ca_rel - Ca_i)
  Fn = 1e-12 * V_rel * i_rel - 5e-13 * (1 / (2 * F) * i_Ca - 1 / (5 * F) * i_NaCa)
Component Ca_release_current_from_JSR_u_gate
  values: u = 0
  d(u)/dtime = (u_infinity - u) / tau_u
  tau_u = 8
  u_infinity = (1 + exp((Fn - 3.4175e-13) / 1.367e-15))^(-1)
Component Ca_release_current_from_JSR_v_gate
  values: v = 1
  d(v)/dtime = (v_infinity - v) / tau_v
  tau_v = 1.91 + 2.09 * (1 + exp((Fn - 3.4175e-13) / 1.367e-15))^(-1)
  v_infinity = 1 - (1 + exp((Fn - 6.835e-14) / 1.367e-15))^(-1)
Component Ca_release_current_from_JSR_w_gate
  values: w = 0.9993
  d(w)/dtime = (w_infinity - w) / tau_w
  tau_w = (6 - 6 * exp((V - 7.9) / (-5))) / ((1 + 0.3 * exp((V - 7.9) / (-5))) * (V - 7.9))
  w_infinity = 1 - (1 + exp((V - 40) / (-17)))^(-1)
Component transfer_current_from_NSR_to_JSR
  values: tau_tr = 180 millisecond
  i_tr = (Ca_up - Ca_rel) / tau_tr
Component Ca_uptake_current_by_the_NSR
  values: I_up_max = 0.005 picoA, K_up = 0.00092 millimolar
  i_up = I_up_max / (1 + K_up / Ca_i)
Component Ca_leak_current_by_the_NSR
  values: Ca_up_max = 15 millimolar
  i_up_leak = I_up_max * Ca_up / Ca_up_max
Component Ca_buffers
  values: CMDN_max = 0.045 millimolar, TRPN_max = 0.35 millimolar, CSQN_max = 10 millimolar, Ca_CMDN = 0.002347 millimolar, Ca_TRPN = 0.008933 millimolar, Ca_CSQN = 6.916 millimolar
  Ca_CMDN = 200 * Ca_i * (1 - Ca_CMDN / CMDN_max) - 0.476 * Ca_CMDN / CMDN_max
  J_Ca_CMDN = d(Ca_CMDN)/dtime
  Ca_TRPN = 78.4 * Ca_i * (1 - Ca_TRPN / TRPN_max) - 0.392 * Ca_TRPN / TRPN_max
  J_Ca_TRPN = d(Ca_TRPN)/dtime
  Ca_CSQN = 0.48 * Ca_rel * (1 - Ca_CSQN / CSQN_max) - 0.4 * Ca_CSQN / CSQN_max
  J_Ca_CSQN = d(Ca_CSQN)/dtime
Component intracellular_ion_concentrations
  values: Na_i = 13.86 millimolar, Ca_i = 0.000131 millimolar, Cl_i = 29.95 millimolar, K_i = 136.9 millimolar, Ca_rel = 1.869 millimolar, Ca_up = 1.869 millimolar, V_i = 13668 micrometre 3, V_rel = 96.48 micrometre 3, V_up = 1109.52 micrometre 3
  d(Na_i)/dtime = ((-3) * i_NaK - (3 * i_NaCa + i_B_Na + i_Na)) / (V_i * F)
  d(K_i)/dtime = (2 * i_NaK - (i_K1 + i_to + i_Kur_d + i_Kr + i_Ks + i_B_K)) / (V_i * F)
  d(Cl_i)/dtime = i_Cl_Ca / (V_i * F)
  d(Ca_i)/dtime = (2 * i_NaCa - (i_p_Ca + i_Ca + i_B_Ca)) / (2 * V_i * F) + (V_up * (i_up_leak - i_up) + i_rel * V_rel) / V_i - (TRPN_max * J_Ca_TRPN + CMDN_max * J_Ca_CMDN)
  d(Ca_up)/dtime = i_up - (i_up_leak + i_tr * V_rel / V_up)
  d(Ca_rel)/dtime = i_tr - (i_rel + 31 * J_Ca_CSQN)
Component standard_ionic_concentrations
  values: Na_o = 140 millimolar, Ca_o = 1.8 millimolar, K_o = 5.4 millimolar, Cl_o = 132 millimolar